Olfr671 (MGI:MGI:3030505)
GO-CAM causal activity model. Organism: Mus musculus.

Annotated activities:
- Or52e8 acts causally upstream of or within G protein-coupled receptor signaling pathway [PMID 14611657]
- Or52e8 acts causally upstream of or within sensory perception of smell [PMID 14611657]
- Or52e8 has olfactory receptor activity [PMID 14611657]
Other statements:
- Or52e8 (located in membrane) [PMID 14611657]